JAK/STAT signaling directly relays extracellular signals to transcription in T cells
Targeting Transcriptional Regulators of CD8+ T Cell Dysfunction to Boost Anti-Tumor Immunity. Katherine A. Waugh, et al. Vaccines (Basel). 2015 Sep;3(3):771-802. PMC4586477, Figure 4

JAK/STAT signaling directly relays extracellular signals to transcription in T cells. JAK/Stat signaling is a canonical pathway enriched for molecules corresponding to differentially expressed genes of tumor-specific CD8+ T cells from the tumor relative to the periphery (p-value = 3.5E-2, right-tailed Fisher Exact Test). These molecules are outlined in purple with red fill representing overexpression and green fill representing decreased expression in T cells from the tumor relative to the periphery, and color intensity corresponds to the extent of expression difference. Differentially-expressed genes and corresponding fold-changes have been previously published and were reanalyzed through the use of QIAGEN’s Ingenuity®Pathway Analysis (IPA®, QIAGEN Redwood City, www.qiagen.com/ingenuity) []. Both direct and indirect relationships were assessed in the Ingenuity knowledge base reference set with a confidence threshold of previous experimental observation in T cells.
